Reaction: (R)-mandelonitrile + vicianose = Vicianin + H2O
Mass and charge balanced.

The same reaction in each source database:
- KEGG: Vicianose + Mandelonitrile <=> Vicianin + H2O
- MetaCyc: H2O + R-vicianin => vicianose + (R)-mandelonitrile
- ModelSEED: Mandelonitrile + Vicianose = H2O + (R)-Vicianin

Names: R03642; vicianin beta-glucosidase
EC numbers: 3.2.1.119 (vicianin beta-glucosidase)
Source identifiers: KEGG R03642, MetaCyc VICIANIN-BETA-GLUCOSIDASE-RXN, ModelSEED rxn02604
MetaNetX MNXR191252
